OCT1-OBF1-DNA-TLE1 complex

Organism: Homo sapiens

Subunits
POU domain class 2-associating factor 1 (POU2AF1, UniProt Q16633). Transcriptional coactivator that specifically associates with either OCT1 or OCT2. It boosts the OCT1 mediated promoter activity and to a lesser extent, that of OCT2. It has no intrinsic DNA-binding activity. It recognizes the POU domains of OCT1 and OCT2. It is essential for the response of B-cells to antigens and required for the formation of germinal centers.
POU domain, class 2, transcription factor 1 (POU2F1, UniProt P14859). Transcription factor that binds to the octamer motif (5'-ATTTGCAT-3') and activates the promoters of the genes for some small nuclear RNAs (snRNA) and of genes such as those for histone H2B and immunoglobulins. Modulates transcription transactivation by NR3C1, AR and PGR (By similarity). In case of human herpes simplex virus (HSV) infection, POU2F1 forms a multiprotein-DNA complex with the viral transactivator protein VP16 and HCFC1 thereby enabling the transcription of the viral immediate early genes.
Transducin-like enhancer protein 1 (TLE1, UniProt Q04724). Transcriptional corepressor that binds to a number of transcription factors. Inhibits NF-kappa-B-regulated gene expression. Inhibits the transcriptional activation mediated by FOXA2, and by CTNNB1 and TCF family members in Wnt signaling. The effects of full-length TLE family members may be modulated by association with dominant-negative AES. Unusual function as coactivator for ESRRG.